GMP biosynthesis in Escherichia coli O7:K1 (strain IAI39 / ExPEC)

Class: Purine metabolism

Sub-pathway: GMP from XMP (L-Gln route)
Step 1 of 1: GMP synthase [glutamine-hydrolyzing], gene guaA (ECIAI39_2705), UniProt B7NQV3, EC 6.3.5.2
  XMP + L-glutamine + ATP + H2O = GMP + L-glutamate + AMP + diphosphate + 2 H(+) [RHEA:11680]
  Function: Catalyzes the synthesis of GMP from XMP.
  Evidence for the pathway: by sequence model
